Calmodulin(123)

Organism: Homo sapiens
Cofactors: Calcium

Subunits:
Calmodulin-3 (CALM3, UniProt P0DP25). Calmodulin mediates the control of a large number of enzymes, ion channels, aquaporins and other proteins through calcium-binding. Among the enzymes to be stimulated by the calmodulin-calcium complex are a number of protein kinases and phosphatases. Together with CCP110 and centrin, is involved in a genetic pathway that regulates the centrosome cycle and progression through cytokinesis.
Calmodulin-2 (CALM2, UniProt P0DP24). Calmodulin mediates the control of a large number of enzymes, ion channels, aquaporins and other proteins through calcium-binding. Among the enzymes to be stimulated by the calmodulin-calcium complex are a number of protein kinases and phosphatases. Together with CCP110 and centrin, is involved in a genetic pathway that regulates the centrosome cycle and progression through cytokinesis (PubMed:16760425). Mediates calcium-dependent inactivation of CACNA1C (PubMed:26969752). Positively regulates calcium-activated potassium channel activity of KCNN2 (PubMed:27165696).
Calmodulin-1 (CALM1, UniProt P0DP23). Calmodulin mediates the control of a large number of enzymes, ion channels, aquaporins and other proteins through calcium-binding. Among the enzymes to be stimulated by the calmodulin-calcium complex are a number of protein kinases and phosphatases. Together with CCP110 and centrin, is involved in a genetic pathway that regulates the centrosome cycle and progression through cytokinesis (PubMed:16760425). Mediates calcium-dependent inactivation of CACNA1C (PubMed:26969752). Positively regulates calcium-activated potassium channel activity of KCNN2 (PubMed:27165696).

Regulation:
Calcium activates (+) Calmodulin(123)
Calmodulin(123) activates (+) protein phosphatase 3